Reaction: a quinone + L-quinate = Reduced-Quinones + 3-dehydroquinate
Mass and charge balanced.
Compounds:
- a quinone (MNXM2499; metacycM:Quinones), C6O2*4, charge 0, SMILES [*]C1=C([*])C(=O)C([*])=C([*])C1=O
- L-quinate (MNXM736788; chebi:29751), C7H11O6, charge -1, SMILES O=C([O-])[C@]1(O)C[C@@H](O)[C@@H](O)[C@H](O)C1
- Reduced-Quinones (MNXM681097; seedM:cpd28074), C6H2O2*4, charge 0, SMILES [*]C1=C([*])C(O)=C([*])C([*])=C1O
- 3-dehydroquinate (MNXM736874; chebi:32364), C7H9O6, charge -1, SMILES O=C1C[C@@](O)(C(=O)[O-])C[C@@H](O)[C@@H]1O

The same reaction in each source database:
- ModelSEED: Quinate + Quinones = 5-Dehydroquinate + Reduced-Quinones

Names: quinate dehydrogenase (quinone); 1.1.99.25-RXN.c; NAD(P)+-independent quinate dehydrogenase; quinate:pyrroloquinoline-quinone 5-oxidoreductase; quinate:quinol 3-oxidoreductase; 1.1.99.25-RXN.e; quinate/shikimate dehydrogenase (quinone)
EC numbers: 1.1.5.8 (quinate/shikimate dehydrogenase (quinone))
Source identifiers: ModelSEED rxn16901, ModelSEED rxn16947
MetaNetX MNXR173908
